MNXR171060: dimethylallyl-diphosphate:all-trans-lycopene dimethylallyltransferase (hydrating, dihydroisopentenyldehydrorhodopin-forming)

Reaction: diphosphate (MNXM11) + dihydroisopentenyldehydrorhodopin (MNXM149031) = dimethylallyl diphosphate (MNXM132) + all-trans-lycopene (MNXM1364638) + H2O (WATER)
Mass and charge balanced.
Compounds:
- diphosphate (MNXM11; chebi:33019), HO7P2, charge -3, SMILES [H]OP(=O)([O-])OP(=O)([O-])[O-]
- dihydroisopentenyldehydrorhodopin (MNXM149031; chebi:87163), C45H66O, charge 0, SMILES CC(C)=CCC/C(C)=C/C=C/C(C)=C/C=C/C(C)=C/C=C/C=C(C)/C=C/C=C(C)/C=C/C=C(\C)CC[C@H](CC=C(C)C)C(C)(C)O
- dimethylallyl diphosphate (MNXM132; chebi:57623), C5H9O7P2, charge -3, SMILES CC(C)=CCOP(=O)([O-])OP(=O)([O-])[O-]
- all-trans-lycopene (MNXM1364638; chebi:15948), C40H56, charge 0, SMILES CC(C)=CCC/C(C)=C/C=C/C(C)=C/C=C/C(C)=C/C=C/C=C(C)/C=C/C=C(C)/C=C/C=C(\C)CCC=C(C)C
- H2O (WATER; mnx:WATER), H2O, charge 0, SMILES [H]O[H]
EC numbers: 2.5.1.150 (lycopene elongase/hydratase (dihydrobisanhydrobacterioruberin-forming)); 2.5.1.cc

The same reaction in each source database:
- KEGG R12285 (dimethylallyl-diphosphate:all-trans-lycopene dimethylallyltransferase (hydrating, dihydroisopentenyldehydrorhodopin-forming)): Dimethylallyl diphosphate + Lycopene + H2O <=> Dihydroisopentenyldehydrorhodopin + Diphosphate
- MetaCyc RXN-19167: prenyl diphosphate + all-trans-lycopene + H2O => dihydroisopentenyldehydrorhodopin + diphosphate
- Rhea 58188: all-trans-lycopene + dimethylallyl diphosphate + H2O = dihydroisopentenyldehydrorhodopin + diphosphate
- ModelSEED rxn44551: H2O + DMAPP + Lycopene = PPi + H+ + C.p.482
